SEMA5A-AS1 (Homo sapiens): relations recorded in Comparative Toxicogenomics Database

SEMA5A-AS1 is affected by silicon dioxide [PMID 34973136].